Organism: Plasmodium falciparum 3D7
Source: Malaria Parasite Metabolic Pathways (MPMP)

Proteins in the map:
- p24 a2: PF3D7_1333300 (transmembrane emp24 domain-containing protein, putative)
- p24 b1: PF3D7_1314500 (transmembrane emp24 domain-containing protein, putative)
- p24 d1: PF3D7_0526900 (transmembrane emp24 domain-containing protein, putative)
- p24 g2: PF3D7_0422100 (transmembrane emp24 domain-containing protein, putative)
- Sar1: PF3D7_0416800 (small GTP-binding protein sar1)
- Sec13: PF3D7_1230700 (protein transport protein SEC13)
- Sec23: PF3D7_0822600 (protein transport protein SEC23)
- Sec24: PF3D7_0405100 (protein transport protein Sec24B, putative); PF3D7_1361100 (protein transport protein Sec24A)
- Sec31: PF3D7_0214100 (protein transport protein SEC31)

The pathway described above is: Packaging of remodeled GPI-anchored proteins into COPII coated transport vesicles

Category: Physiology > Intracellular traffic
